PPM1J: pathway-derived functional interactions
Reactome functional interaction network. Organism: Homo sapiens.

- PPM1J is acted on by [expression control] ESR1.